MNXR101034: L cystine transport via proton symport vacuolar

Reaction: PMF (MNXM01) [side 1] + L-cystine (MNXM927) [side 1] = PMF (MNXM01) [side 2] + L-cystine (MNXM927) [side 2]
Mass and charge balanced. Transport between compartments.
Compounds:
- PMF (MNXM01; mnx:PMF), H, charge 1, SMILES [H+]
- L-cystine (MNXM927; chebi:35491), C6H12N2O4S2, charge 0, SMILES [NH3+][C@@H](CSSC[C@H]([NH3+])C(=O)[O-])C(=O)[O-]

The same reaction in each source database:
- BiGG LCYSTintv (L cystine transport via proton symport vacuolar): H+ [cytosol] + L Cystine C6H12N2O4S2 [cytosol] = L Cystine C6H12N2O4S2 [vacuole] + H+ [vacuole]
- Rhea 66172: L-cystine(out) + H(+)(out) = L-cystine(in) + H(+)(in)
- ModelSEED rxn43401 (L-cystine:proton symport): H+ [outside] + Cystine [outside] = H+ [inside] + Cystine [inside]
